Pathway diagram presenting chaetominine mode of action associated with cell cycle regulation in SW1116 and K562 cells
Chaetominine induces cell cycle arrest in human leukemia K562 and colon cancer SW1116 cells. Jingyun Yao, et al. Oncol Lett. 2018 Oct;16(4):4671-4678. PMC6126184, Figure 6

Pathway diagram presenting chaetominine mode of action associated with cell cycle regulation in SW1116 and K562 cells. P, phosphorylated; ATM, ataxia telangiectasia mutated; ATR, ATM and Rad3-related; Chk, checkpoint kinase; cdc25A, cell division cycle 25A; CDK, cyclin-dependent kinase.

Automatic matches of the figure's words to Homo sapiens gene names (unchecked): ATR, ATM, CDC25A, CDK2, CDK4
